# CALM3 mutation
KEGG variant 808v1, Homo sapiens
Type: Loss of function
Gene: CALM3  calmodulin-3 isoform 1

Variations:
- mutations; OmimVar: 114183

Networks:
- Calcium signaling (nt06528)

Diseases:
- Long QT syndrome (H00720)
- Catecholaminergic polymorphic ventricular tachycardia (H01019)

References:
- Wleklinski MJ et al. Molecular and tissue mechanisms of catecholaminergic polymorphic ventricular tachycardia. J Physiol 598:2817-2834 (2020) PMID:32115705
- Prakash O et al. Calmodulin variant E140G associated with long QT syndrome impairs CaMKIIdelta autophosphorylation and L-type calcium channel inactivation. J Biol Chem 299:102777 (2023) PMID:36496072
